Choline-phosphate cytidylyltransferase (Choline-phosphate cytidylyltransferase A, PCYT1A, UniProt P49585)

Organism: Homo sapiens
EC: 2.7.7.15

Function
Controls phosphatidylcholine synthesis.

Reactions catalysed
Cytidine triphosphate + Phosphorylcholine => Pyrophosphate + CDP-Choline